Target: CIDEC
Organism: Homo sapiens
Identifier: Q96AQ7
Protein name: Lipid transferase CIDEC

Regulation collected from pathway and interaction resources:
PPARA (Peroxisome proliferator-activated receptor alpha) activates CIDEC [SPIKE; PMID 20813756]
AR (Androgen receptor) regulates transcription of CIDEC [HTRIdb; PMID 20610535]
CREB1 (Cyclic AMP-responsive element-binding protein 1) induces transcription of CIDEC [ExTRI, NTNU.Curated; PMID 23220584]
PPARG (Peroxisome proliferator-activated receptor gamma) induces transcription of CIDEC [ExTRI, NTNU.Curated; PMID 22790028]

Intercellular roles and location: intracellular